# Clip1 (CAP-GLY domain containing linker protein 1)

Organism: Mus musculus
Source: PhosphoSitePlus regulatory sites

Modified sites with a known effect (1):
- S311 phosphorylation: ASLKRSPsASSLSSM | function: intracellular localization | process: cytoskeletal reorganization | PMID 33251722

Protein type: Cytoskeletal
UniProt: Q922J3
